Gentisate (cpd00479) in ModelSEED biochemistry

formula C7H5O4, charge -1, mass 153.0; SMILES O=C([O-])c1cc(O)ccc1O; InChIKey WXTMDXOMEHJXQO-UHFFFAOYSA-M

Synonyms: 2,5-DHBA; 2,5-Dihydroxybenzoate; 2,5-Dihydroxybenzoic acid; 2,5-dihydroxybenzoate; 2,5-dihydroxybenzoate anion; 2,5-dihydroxybenzoic acid; 2,5-dioxybenzoic acid; 3,6-dihydroxybenzoic acid

KEGG C00628; MetaCyc CPD-633; ChEBI 58044

Formed in:
- NADH + O2 + H+ + 3-Hydroxybenzoate => H2O + NAD + Gentisate (rxn01884, EC 1.14.13.24)
- H2O + NAD + Gentisate aldehyde => NADH + 2 H+ + Gentisate (rxn01918, EC 1.2.1.29)
- H2O + O2 + Gentisate aldehyde => H2O2 + H+ + Gentisate (rxn01920, EC 1.2.3.1)
- O2 + 4 H+ + 2 5-Sulfosalicylate => 2 Sulfite + 2 Gentisate (rxn07500)
- NADH + O2 + H+ + SALC => H2O + NAD + Gentisate (rxn07523, EC 1.14.13.-, 1.14.13.172)
- NADPH + O2 + H+ + SALC => H2O + NADP + Gentisate (rxn07524, EC 1.14.13.-)
- O2 + H+ + 3-Hydroxybenzoyl-CoA => CoA + Gentisate (rxn20693)
- O2 + 2 H+ + SALC => H2O + Gentisate (rxn20919)
- H2O + gentisyl-CoA => CoA + H+ + Gentisate (rxn22092)
- O2 + H+ + 5-Sulfosalicylate => Sulfate + Gentisate (rxn39850)
- H+ [outside] + Gentisate [outside] <=> H+ [inside] + Gentisate [inside] (rxn45983)
- O2 + 3-Hydroxybenzoyl-CoA + Donor-H2 <=> CoA + H+ + Gentisate + Acceptor (rxn47117)
- H2O + NADP + Gentisate aldehyde => NADPH + 2 H+ + Gentisate (rxn48478)
Consumed in:
- H+ + Gentisate => CO2 + Quinol (rxn01803, EC 4.1.1.62)
- O2 + Gentisate => H+ + Maleylpyruvate (rxn01919, EC 1.13.11.4)
- Gentisate + UDP-GLUCOSE => UDP + H+ + 2,5-dihydroxybenzoate 5-O-beta-D-glucoside (rxn22062, EC 2.4.1.-)
- UDP-glucose + Gentisate => UDP + H+ + 2,5-dihydroxybenzoate 5-O-beta-D-glucoside (rxn37091, EC 2.4.1.-)
- UDP-xylose + Gentisate => UDP + H+ + gentisate 5-O-beta-D-xylopyranoside (rxn58096)